Organism: Claviceps purpurea (strain 20.1) (Ergot fungus) (Sphacelia segetum)

Sub-pathway: pyruvate from D-glyceraldehyde 3-phosphate
Step 1 of 5: Glyceraldehyde-3-phosphate dehydrogenase, gene GPD-1, UniProt Q00584, EC 1.2.1.12
  D-glyceraldehyde 3-phosphate + phosphate + NAD(+) = (2R)-3-phospho-glyceroyl phosphate + NADH + H(+) [RHEA:10300]
  Location: Cytoplasm

Pathway: glycolysis (carbohydrate degradation) in Claviceps purpurea (strain 20.1) (Ergot fungus) (Sphacelia segetum).
